# hsa-miR-144-3p
Organism: Homo sapiens
Identifier: MIMAT0000436

Regulation collected from pathway and interaction resources:
ELK1 (ETS domain-containing protein Elk-1) induces transcription of hsa-miR-144-3p [TransmiR; PMID 26030000]
GATA1 (Erythroid transcription factor) induces transcription of hsa-miR-144-3p [ENCODE, TransmiR; PMID 18303114]
GATA4 (Transcription factor GATA-4) induces transcription of hsa-miR-144-3p [TransmiR; PMID 20708014]
JUN (Transcription factor Jun) induces transcription of hsa-miR-144-3p [TransmiR; PMID 23546882]
NR1H4 (Bile acid receptor) induces transcription of hsa-miR-144-3p [TransmiR; PMID 23519696]
PAX4 (Paired box protein Pax-4) represses transcription of hsa-miR-144-3p [TransmiR; PMID 25151965]
RUNX1 (Runt-related transcription factor 1) represses transcription of hsa-miR-144-3p [TransmiR; PMID 26990877]
TAL1 (T-cell acute lymphocytic leukemia protein 1) induces transcription of hsa-miR-144-3p [ENCODE, TransmiR; PMID 26990877]